HNF1A: innate immunity interactions
Curated in InnateDB. Organism: Homo sapiens.

ACTB interacts with HNF1A (physical association). coimmunoprecipitation, hepatocyte, hepatoma cell line, PMID 18160415; affinity chromatography technology, PMID 18160415
ADH6 interacts with HNF1A (physical association; ADH6 dna). chromatin immunoprecipitation assays, hepatocyte, liver, PMID 14988562
ANXA2 interacts with HNF1A (physical association). coimmunoprecipitation, hepatocyte, hepatoma cell line, PMID 18160415; affinity chromatography technology, PMID 18160415
CBX3 interacts with HNF1A (physical association). coimmunoprecipitation, hepatocyte, hepatoma cell line, PMID 18160415; affinity chromatography technology, PMID 18160415
CFTR interacts with HNF1A (physical association). unspecified method, PMID 14656222; electrophoretic mobility supershift assay, epithelial cell, colorectal adenocarcinoma cell line, PMID 19782160; chromatin immunoprecipitation assays, epithelial cell of pancreas, pancreatic adenocarcinoma cell line, PMID 19782160
CYB5A interacts with HNF1A (physical association; CYB5A dna). chromatin immunoprecipitation assays, hepatocyte, liver, PMID 14988562
Complex of 3 interactors (physical association; Igfbp1 dna). electrophoretic mobility supershift assay, liver cancer cell, PMID 11134330
Complex of 3 interactors (transcriptional regulation; AFP dna). electrophoretic mobility supershift assay, hepatocyte, hepatoma cell line, PMID 18160415; chromatin immunoprecipitation assay, hepatocyte, hepatoma cell line, PMID 18160415
DLEU1 interacts with HNF1A (physical association; DLEU1 dna). chromatin immunoprecipitation assays, hepatocyte, liver, PMID 14988562
HIST2H2AB interacts with HNF1A (physical association). coimmunoprecipitation, hepatocyte, hepatoma cell line, PMID 18160415; affinity chromatography technology, PMID 18160415
HMGB1 interacts with HNF1A (physical association). coimmunoprecipitation, hepatocyte, hepatoma cell line, PMID 18160415; affinity chromatography technology, PMID 18160415
HNF1A interacts with HABP2 (physical association; HABP2 dna). chromatin immunoprecipitation assays, hepatocyte, liver, PMID 14988562
HNF1A interacts with HMGA1 (physical association). anti bait coimmunoprecipitation, hepatocyte, hepatoma cell line, PMID 22745191
HNF1A interacts with NR5A2 (physical association; NR5A2 dna). chromatin immunoprecipitation assays, hepatocyte, liver, PMID 14988562
HNF1A interacts with SGK2 (physical association; SGK2 dna). chromatin immunoprecipitation assays, hepatocyte, liver, PMID 14988562
HNF1A interacts with SNX14 (physical association). coimmunoprecipitation, hepatocyte, hepatoma cell line, PMID 18160415; affinity chromatography technology, PMID 18160415
HNF1A interacts with VCP (physical association). coimmunoprecipitation, hepatocyte, hepatoma cell line, PMID 18160415; affinity chromatography technology, PMID 18160415
HNF1A interacts with YWHAB (physical association). coimmunoprecipitation, hepatocyte, hepatoma cell line, PMID 18160415; affinity chromatography technology, PMID 18160415
HNF1A physically associates with HNF1A (physical association). coimmunoprecipitation, hepatocyte, hepatoma cell line, PMID 18160415; affinity chromatography technology, PMID 18160415
IGFBP1 interacts with HNF1A (physical association; IGFBP1 dna). unspecified method, PMID 1701175; chromatin immunoprecipitation assay, hepatocyte, hepatoma cell line, PMID 22745191
IGFBP3 interacts with HNF1A (physical association; IGFBP3 dna). chromatin immunoprecipitation assay, hepatocyte, hepatoma cell line, PMID 22745191
IGFBP7 interacts with HNF1A (physical association). coimmunoprecipitation, hepatocyte, hepatoma cell line, PMID 18160415; affinity chromatography technology, PMID 18160415
LDHA interacts with HNF1A (physical association). coimmunoprecipitation, hepatocyte, hepatoma cell line, PMID 18160415; affinity chromatography technology, PMID 18160415
MRPL15 interacts with HNF1A (physical association; MRPL15 dna). chromatin immunoprecipitation assays, hepatocyte, liver, PMID 14988562
NPC1L1 interacts with HNF1A (transcriptional regulation; NPC1L1 dna). chromatin immunoprecipitation assay, liver, PMID 20460578
PEBP1 interacts with HNF1A (physical association). coimmunoprecipitation, hepatocyte, hepatoma cell line, PMID 18160415; affinity chromatography technology, PMID 18160415
RANBP1 interacts with HNF1A (physical association). coimmunoprecipitation, hepatocyte, hepatoma cell line, PMID 18160415; affinity chromatography technology, PMID 18160415
SEBOX interacts with HNF1A (physical association; SEBOX dna). chromatin immunoprecipitation assays, hepatocyte, liver, PMID 14988562
SEL1L interacts with HNF1A (physical association; SEL1L dna). chromatin immunoprecipitation assays, hepatocyte, liver, PMID 14988562
SERPINA1 interacts with HNF1A (physical association; SERPINA1 dna). chromatin immunoprecipitation assays, hepatocyte, liver, PMID 14988562
SRSF7 interacts with HNF1A (physical association). coimmunoprecipitation, hepatocyte, hepatoma cell line, PMID 18160415; affinity chromatography technology, PMID 18160415
STAT6 interacts with HNF1A (physical association; HNF1A dna). chromatin immunoprecipitation assay, CD4-positive, alpha-beta T cell, peripheral blood mononuclear cell, PMID 20980261
TM4SF4 interacts with HNF1A (physical association; TM4SF4 dna). chromatin immunoprecipitation assays, hepatocyte, liver, PMID 14988562
VIM interacts with HNF1A (physical association). coimmunoprecipitation, hepatocyte, hepatoma cell line, PMID 18160415; affinity chromatography technology, PMID 18160415
YWHAE interacts with HNF1A (physical association). coimmunoprecipitation, hepatocyte, hepatoma cell line, PMID 18160415; affinity chromatography technology, PMID 18160415
YWHAG interacts with HNF1A (physical association). coimmunoprecipitation, hepatocyte, hepatoma cell line, PMID 18160415; affinity chromatography technology, PMID 18160415
YWHAZ interacts with HNF1A (physical association). coimmunoprecipitation, hepatocyte, hepatoma cell line, PMID 18160415; affinity chromatography technology, PMID 18160415
ZBED3 interacts with HNF1A (physical association; ZBED3 dna). chromatin immunoprecipitation assays, hepatocyte, liver, PMID 14988562